NUP85 (nucleoporin 85kDa)
Signalling relations curated in SPIKE. Organism: Homo sapiens.

- Member of: Nuclear Pore Complex (NPC) (complex)
- Interacts with: VIM (IP) [PMID 16189514]; TUBG1 (IP) [PMID 16189514]; EEF1G (IP) [PMID 16169070]